Organism: Xanthomonas euvesicatoria pv. vesicatoria (strain 85-10) (Xanthomonas campestris pv. vesicatoria)

Sub-pathway: L-arginine from L-ornithine and carbamoyl phosphate
Step 3 of 3: Argininosuccinate lyase, gene argH (XCV2544), UniProt Q3BSI8, EC 4.3.2.1
  2-(N(omega)-L-arginino)succinate = fumarate + L-arginine [RHEA:24020]
  Location: Cytoplasm
  Evidence for the pathway: by sequence model

Sub-pathway: N(2)-acetyl-L-ornithine from L-glutamate
Step 3 of 4: N-acetyl-gamma-glutamyl-phosphate reductase, gene argC (XCV2545), UniProt Q3BSI7, EC 1.2.1.38
  N-acetyl-L-glutamate 5-semialdehyde + phosphate + NADP(+) = N-acetyl-L-glutamyl 5-phosphate + NADPH + H(+) [RHEA:21588]
  Location: Cytoplasm
  Evidence for the pathway: by sequence model

Pathway: L-arginine biosynthesis (amino-acid biosynthesis) in Xanthomonas euvesicatoria pv. vesicatoria (strain 85-10) (Xanthomonas campestris pv. vesicatoria).
